Type: synthetic organic

Targets:
1. histone deacetylase 1 [HDAC1] (inhibitor, inhibition; pIC50 9.5; human; PMID 25203558)
2. histone deacetylase 2 [HDAC2] (inhibitor, inhibition; pIC50 8.7; human; PMID 25203558)
3. histone deacetylase 3 [HDAC3] (inhibitor, inhibition; pIC50 9.2; human; PMID 25203558)
4. histone deacetylase 4 [HDAC4] (inhibitor, inhibition; pIC50 5.7; human; PMID 25203558)
5. histone deacetylase 5 [HDAC5] (inhibitor, inhibition; pIC50 6.4; human; PMID 25203558)
6. histone deacetylase 6 [HDAC6] (inhibitor, inhibition; pIC50 8.4; human; PMID 25203558)

Ligand: martinostat